Reaction: NADH + Benzalacetone <-> Unknown + NAD+ (SABIO-RK)
MetaNetX Reaction: MNXR134128

Cavia porcellus: carbonyl reductase (NADPH) (EC 1.1.1.184). Source: Purification and characterization of a novel pyrazole-sensitive carbonyl reductase in guinea pig lung (PMID 6753749).
  - NADH + Benzalacetone => NAD+ + Unknown; tissue lung; rate law Michaelis-Menten; pH 6, 25 °C; Km(Benzalacetone) 0.00033 M, Vmax 7.453e-05 katal g^-1, concentration(NADH) 8e-05 M